FHL1 (four and a half LIM domains 1)
Signalling relations curated in SPIKE. Organism: Homo sapiens.

Upstream: TLX1 regulates (effect not stated) FHL1 by transcription regulation [Rice 2008, PMID 18073142]
Interacts with: FHL2 (IP) [PMID 16713569]; EPB41 (Y2H) [PMID 17145710, 17353931]; HLA-B (Y2H) [PMID 17145710, 17353931]; PRKAB1 (Y2H) [PMID 17145710, 17353931]; PRNP [PMID 18482256]; RING1 [PMID 14999091]; IKBKE (Y2H) [PMID 17145710, 17353931]; MCC (Y2H) [PMID 17145710]